# Hyperglycemia, Postprandial
Organism: Homo sapiens
Source: DisGeNet, disease

Members (20):
AGER, COL3A1, FBN1, GCG, GCK, GPX1, HMGA1, HSD11B1, INS, INSR, IRS2, LEPR, NFE2L2, NOS3, NQO1, PRDX4, PRKCB, PTGS2, SIM1, SP1